# hpo-3, Protein HPO-3 (Caenorhabditis elegans)

Lipid-related gene in the LIPID MAPS Proteome Database (LMP008093). Gene ID 172256. UniProt O44780, Q95X60.

Synonyms: CELE_F33D11.9
GO component: GPI-anchor transamidase complex (IEA)
Domains: Gaa1-like, GPI transamidase component